Eef1a1 (eukaryotic translation elongation factor 1 alpha 1)
Rattus norvegicus, PhosphoSitePlus regulatory sites

Protein type: Nucleolus; Translation; Translation elongation
UniProt: P62630

Modified sites with a known effect (3):
- K165 monomethylation: TEPPYSQkRYEEIVK | domain GTP_EFTU | function: molecular association, regulation | process: translation, altered | protein binding: EEF1D (disrupted); eEF1B (disrupted); EEF1G (disrupted) | PMID 28108655
- K165 dimethylation: TEPPYSQkRYEEIVK | domain GTP_EFTU | function: molecular association, regulation | process: translation, altered | protein binding: EEF1D (disrupted); eEF1B (disrupted); EEF1G (disrupted) | PMID 28108655
- K165 trimethylation: TEPPYSQkRYEEIVK | domain GTP_EFTU | function: molecular association, regulation | process: translation, altered | protein binding: EEF1D (disrupted); eEF1B (disrupted); EEF1G (disrupted) | PMID 28108655
